BioModels BIOMD0000000955: Giordano2020 - SIDARTHE model of COVID-19 spread in Italy

Organism: Severe acute respiratory syndrome coronavirus 2; Homo sapiens
Publication: PMID 32322102
Annotated as: DOID:0080600

This is a model created on COPASI 4.27 (Build 217) which reproduces the Figures 2b, 2d, 3b, 3d, 4b, 4d in the article - https://www.nature.com/articles/s41591-020-0883-7
To reproduce Fig 2b and 2d, set Event_trigger_Fig3b = 0, Event_trigger_Fig3d = 0, Event_trigger_Fig4b = 0, Event_trigger_Fig4d = 0, epsilon_modifer = 1, alpha_modifer = 1 and run for t = 45 d (for Fig 2b) and t = 350 days (for Fig 2d). Set alpha_modifier = 0 for the remaining 4 cases To reproduce Fig 3b, set Event_trigger_Fig3b = 1, Event_trigger_Fig3d = 0, Event_trigger_Fig4b = 0, Event_trigger_Fig4d = 0, epsilon_modifer = 1 and run for t = 350 days. To reproduce Fig 3d, set Event_trigger_Fig3b = 0, Event_trigger_Fig3d = 1, Event_trigger_Fig4b = 0, Event_trigger_Fig4d = 0, epsilon_modifer = 1 and run for t = 350 days. To reproduce Fig 4b, set Event_trigger_Fig3b = 0, Event_trigger_Fig3d = 0, Event_trigger_Fig4b = 1, Event_trigger_Fig4d = 0, epsilon_modifer = 0 and run for t = 350 days. To reproduce Fig 4d, set Event_trigger_Fig3b = 0, Event_trigger_Fig3d = 0, Event_trigger_Fig4b = 0, Event_trigger_Fig4d = 1, epsilon_modifer = 0 and run for t = 350 days.
Modelling the COVID-19 epidemic and implementation of population-wide interventions in Italy Giulia Giordano, Franco Blanchini, Raffaele Bruno, Patrizio Colaneri, Alessandro Di Filippo, Angela Di Matteo and Marta Colaneri Journal - Nature Medicine DOI - 10.1038/s41591-020-0883-7
In Italy, 128,948 confirmed cases and 15,887 deaths of people who tested positive for SARS-CoV-2 were registered as of 5 April 2020. Ending the global SARS-CoV-2 pandemic requires implementation of multiple population-wide strategies, including social distancing, testing and contact tracing. We propose a new model that predicts the course of the epidemic to help plan an effective control strategy. The model considers eight stages of infection: susceptible (S), infected (I), diagnosed (D), ailing (A), recognized (R), threatened (T), healed (H) and extinct (E), collectively termed SIDARTHE. Our SIDARTHE model discriminates between infected individuals depending on whether they have been diagnosed and on the severity of their symptoms. The distinction between diagnosed and non-diagnosed individuals is important because the former are typically isolated and hence less likely to spread the infection. This delineation also helps to explain misperceptions of the case fatality rate and of the epidemic spread. We compare simulation results with real data on the COVID-19 epidemic in Italy, and we model possible scenarios of implementation of countermeasures. Our results demonstrate that restrictive social-distancing measures will need to be combined with widespread testing and contact tracing to end the ongoing COVID-19 pandemic.

Compartments: Italy (size 1) NCIT:C16761

Species
- Susceptible: initial 0.999996
- Infected: initial 3.33333e-06; NCIT:C113725. Infected ND AS - non-diagnosed, asymptomatic (I)
- Diagnosed: initial 3.33333e-07; NCIT:C15220; NCIT:C3833. Infected D AS - diagnosed, asymptomatic (D)
- Ailing: initial 1.66667e-08; NCIT:C113725. Infected ND S - non-diagnosed, symptomatic (A)
- Recognized: initial 3.33333e-08; NCIT:C25587. Infected D S - diagnosed, symptomatic (R)
- Threatened: initial 0; NCIT:C15220; NCIT:C25467. Infected D IC - diagnosed, life-threatening symptoms (T)
- Healed: initial 0
- Extinct: initial 0; NCIT:C28554

Reactions
1. Susceptible_to_Infected: Susceptible => Infected
   modifiers: Diagnosed (raises the rate), Ailing (raises the rate), Recognized (raises the rate)
   rate = Italy * Rate_Law_for_Susceptible_to_Infected(Susceptible, alpha, Infected, beta, Diagnosed, gamma, Ailing, delta, Recognized)
   NCIT:C171133, DOID:0080600
2. Infected_to_Diagnosed: Infected => Diagnosed
   rate = Italy * epsilon * Infected
   NCIT:C15220, DOID:0080600
3. Infected_to_Ailing: Infected => Ailing
   rate = Italy * zeta * Infected
   DOID:0080600, NCIT:C168447
4. Infected_to_Healed: Infected => Healed
   rate = Italy * lambda * Infected
   NCIT:C25746
5. Diagnosed_to_Recognized: Diagnosed => Recognized
   rate = Italy * eta * Diagnosed
   NCIT:C168447, NCIT:C15220, DOID:0080600
6. Diagnosed_to_Healed: Diagnosed => Healed
   rate = Italy * rho * Diagnosed
   NCIT:C25746
7. Ailing_to_Recognised: Ailing => Recognized
   rate = Italy * theta * Ailing
   NCIT:C15220, DOID:0080600
8. Ailing_to_Healed: Ailing => Healed
   rate = Italy * kappa * Ailing
   NCIT:C25746
9. Ailing_to_Threatened: Ailing => Threatened
   rate = Italy * mu * Ailing
   DOID:0080600
10. Recognised_to_Threatened: Recognized => Threatened
   rate = Italy * nu * Recognized
   DOID:0080600
11. Recognised_to_Healed: Recognized => Healed
   rate = Italy * xi * Recognized
   NCIT:C25746
12. Threatened_to_Extinct: Threatened => Extinct
   rate = Italy * tau * Threatened
   DOID:0080600, NCIT:C28554
13. Threatened_to_Healed: Threatened => Healed
   rate = Italy * sigma * Threatened
   NCIT:C25746

Functions
- Rate_Law_for_Susceptible_to_Infected(S, alpha, I, beta, D, gamma, A, delta, R) = S * (alpha * I + beta * D + gamma * A + delta * R)

Parameters
alpha = 0.57 1/(#*d); beta = 0.011 1/(#*d); gamma = 0.456 1/(#*d); delta = 0.011 1/(#*d); epsilon = 0.171 1/d; theta = 0.371 1/d; zeta = 0.125 1/d; eta = 0.125 1/d; mu = 0.017 1/d; nu = 0.027 1/d; tau = 0.01 1/d; lambda = 0.034 1/d
kappa = 0.017 1/d; rho = 0.034 1/d; sigma = 0.017 1/d; xi = 0.017 1/d; Event_trigger_Fig3b = 0 dimensionless; Event_trigger_Fig3d = 0 dimensionless; Event_trigger_Fig4b = 0 dimensionless; Event_trigger_Fig4d = 0 dimensionless; epsilon_modifier = 1 dimensionless; alpha_modifier = 1 dimensionless; ModelValue_16 (Initial for Event_trigger_Fig3b) = 0; ModelValue_17 (Initial for Event_trigger_Fig3d) = 0
ModelValue_18 (Initial for Event_trigger_Fig4b) = 0; ModelValue_19 (Initial for Event_trigger_Fig4d) = 0; ModelValue_21 (Initial for alpha_modifier) = 1; ModelValue_20 (Initial for epsilon_modifier) = 1

Initial assignments
- ModelValue_16 = Event_trigger_Fig3b
- ModelValue_17 = Event_trigger_Fig3d
- ModelValue_18 = Event_trigger_Fig4b
- ModelValue_19 = Event_trigger_Fig4d
- ModelValue_21 = alpha_modifier
- ModelValue_20 = epsilon_modifier

Events
- Day_4: when time > 4, set alpha = 0.422, beta = 0.0057, gamma = 0.285, delta = 0.0057
- Day_12: when time > 12, set epsilon = 0.143
- Day_22: when time > 22, set alpha = 0.36, beta = 0.005, gamma = 0.2, delta = 0.005, mu = 0.008, nu = 0.015, lambda = 0.08, rho = 0.017, kappa = 0.017, xi = 0.017, sigma = 0.017, zeta = 0.034, eta = 0.034
- Day_28: when time > 28, set alpha = 0.21, gamma = 0.11
- Day_38: when time > 38, set rho = 0.02, xi = 0.02, sigma = 0.01, zeta = 0.025, epsilon = 0.2, eta = 0.025, kappa = 0.02
- Day_50: when time > 50, set alpha = 0.209 * ModelValue_21 + 0.252 * ModelValue_16 + 0.105 * ModelValue_17 + 0.42 * ModelValue_19, epsilon = 0.2 * ModelValue_20 + 0.4 * ModelValue_18 + 0.6 * ModelValue_19